MNXR204224: reaction in the MetaNetX namespace

Reaction: alpha-D-Ribose 5-phosphate (MNXM1560737) + adenine (MNXM168) = AMP (MNXM728294) + H2O (WATER)
Mass and charge balanced.

The same reaction in each source database:
- VMH AMPN: Water + AMP => Adenine + alpha-D-Ribose 5-phosphate
